Reaction: hydroxyacetone (MNXM1744) + NADP(+) (MNXM5) = H(+) (MNXM1) + methylglyoxal (MNXM310) + NADPH (MNXM738702)
Mass and charge balanced.

The same reaction in each source database:
- BiGG: Acetol cytosol + Nicotinamide adenine dinucleotide phosphate = H+ + Methylglyoxal + Nicotinamide adenine dinucleotide phosphate - reduced
- KEGG: Methylglyoxal + NADPH + H+ <=> Hydroxyacetone + NADP+
- MetaCyc: hydroxyacetone + NADP+ <= H+ + methylglyoxal + NADPH
- Rhea: hydroxyacetone + NADP(+) = methylglyoxal + NADPH + H(+)
- SABIO-RK: H+ + NADPH + Methylglyoxal = NADP+ + Hydroxyacetone
- ModelSEED: NADPH + H+ + 2-Oxopropanal = NADP + Acetol
- VMH: h + Nicotinamide adenine dinucleotide phosphate - reduced + methylglyoxal => Nicotinamide adenine dinucleotide phosphate + hydroxyacetone

Names: Aldose reductase (methylglyoxal); R02528; aldose reductase (methylglyoxal); RXN0-4281.d; RXN0-4281.r; alcohol dehydrogenase; sepiapterin reductase (L-erythro-7,8-dihydrobiopterin forming); alcohol dehydrogenase (NADP(+)); aldose reductase; succinic semialdehyde reductase; trans-1,2-dihydrobenzene-1,2-diol dehydrogenase
EC numbers: 1.1.1; 1.1.1.-; 1.1.1.1 (alcohol dehydrogenase); 1.1.1.153 (sepiapterin reductase (L-erythro-7,8-dihydrobiopterin forming)); 1.1.1.2 (alcohol dehydrogenase (NADP(+))); 1.1.1.21 (aldose reductase); 1.1.1.n11 (succinic semialdehyde reductase); 1.3.1.20 (trans-1,2-dihydrobenzene-1,2-diol dehydrogenase)
Source identifiers: BiGG ALR2, KEGG R02528, MetaCyc RXN0-4281, Rhea 27986, SABIO-RK 2450, ModelSEED rxn01832, ModelSEED rxn26077, ModelSEED rxn26078, VMH ALR2
MetaNetX MNXR95788
